Pathway: fatty acid biosynthesis
Organism: Cupriavidus metallidurans (strain ATCC 43123 / DSM 2839 / NBRC 102507 / CH34) (Ralstonia metallidurans)

Class: Lipid metabolism

Member: Acyl carrier protein, gene acpP (Rmet_2427), UniProt Q1LKM2
  Location: Cytoplasm
  Function: Carrier of the growing fatty acid chain in fatty acid biosynthesis.
  Evidence for the pathway: by sequence model
